Olfr124 (MGI:MGI:2177507)
Organism: Mus musculus
Type: Gene Ontology causal activity model

Annotated activities:
- Or2b4 acts causally upstream of or within G protein-coupled receptor signaling pathway [sequence alignment: PMID 14611657]
- Or2b4 acts causally upstream of or within sensory perception of smell [sequence alignment: PMID 14611657]
- Or2b4 has olfactory receptor activity [sequence alignment: PMID 14611657]
Other statements:
- Or2b4 (located in membrane) [sequence alignment: PMID 14611657]